# NRIP1
Organism: Homo sapiens

Complexes listed under this subunit:
RORA x2, NRIP1 x2 [PDB; PDB:4s15]
NRIP1 x2, ESRRG x2 [PDB; PDB:9kne, PDB:9knd, PDB:9knf, PDB:2gpo, PDB:9knc, PDB:9kng, PDB:2gpp]
NRIP1 x4, RORC x4 [PDB; PDB:5ntw, PDB:4s14, PDB:6g05, PDB:5nu1, PDB:6fzu, PDB:5nti, PDB:5ntn, PDB:6g07]